Text mining of the figure suggests these Homo sapiens genes: CYP27A1, CYP7A1, CH25H, CYP7B1, CYP39A1, ETNK1, CYP46A1, CHKA, PCYT2, MBOAT2, PC, DDHD1, PTDSS2, PTDSS1, PNPLA6, HSD3B7, PISD, CYP11A1, CYP3A4

Caption: The primary motor neuron components and lipidome pathways in MND/HSP. (A) Simplified schematic of the core components of the primary motor pathway, including upper and lower motor neurons, for the transmission of voluntary commands from the primary motor cortex to skeletal muscles. (B) Classic and alternative pathways through which cholesterol can be converted into primary bile acids. The classical pathway is initiated by cholesterol 7α-hydroxylase (CYP7A1) located in the endoplasmic reticulum (ER) of the liver, catalysing the conversion of cholesterol to 7α-OH. The alternative pathways are initiated by three enzymes: (i) the mitochondrial sterol 27-hydroxylase (CYP27A1) requiring mitochondrial cholesterol import, primarily via the ER and lipid droplets, mediated by steroidogenic acute regulatory protein (StAR) and StAR-related lipid transfer domain (StarD) proteins (; ); (ii) the liver microsomal sterol 25-hydroxylase (CH25H); and (iii) the brain sterol 24-hydroxylase (CYP46A1), forming 27-OH, 25-OH and 24-OH, respectively. Oxysterol 7α-hydroxylase (CYP7B1) catalyses the 7α-hydroxylation of both 25- and 27-OH to 7α,25- and 7α,27-diOH, whereas liver microsomal oxysterol 7α-hydroxylase II (CYP39A1) catalyses the 7α-hydroxylation of 24-OH to 7α,24-diOH (). In the liver the 7α-hydroxylated oxysterols converge in the common bile acid pathway, initiated by 3β-hydroxysteroid dehydrogenase (HSD3B7), where they are further modified to form the primary bile acids. (C) Enzymatically (blue and green) and ROS (orange) derived oxysterols, highlighting the importance and multiple enzymatic roles of the mitochondrial sterol 27-hydroxylase (CYP27A1) in oxysterol metabolism. CA = cholestanoic acid; ChEH = cholesterol epoxide hydrolase; HSD = hydroxysteroid dehydrogenase; none = cholestenone; ROS = reactive oxygen species. Figure adapted from . (D) Biosynthetic pathways for phosphatidylethanolamine (PE) synthesis. The primary routes of PE synthesis include the Kennedy pathway (enzymes shown in red) and the phosphatidylserine (PS) decarboxylase pathway in mitochondria. PE is formed from ethanolamine via the CDP-ethanolamine branch of the Kennedy pathway comprising three enzymatic steps. Two additional pathways of PE production: the acylation of lyso-PE catalysed by lyso-PE-acyltransferase (MBOAT2), and the synthesis from PS via PS-synthase-2 (PTDSS2). The CDP-choline branch of the Kennedy pathway forms phosphatidylcholine (PC), also via three enzymatic steps. PE and PC synthesized via the Kennedy pathway is catalysed by PS-synthase-1 and 2 (PTDSS1/2) to PS, which can be transported to the inner mitochondrial membrane where PSD (encoded by PISD) decarboxylates it to PE. Phosphatidylethanolamine N-methyltransferase 2 (PEMT2) methylates PE to form PC. DDHD1/2 may also play a role in maintaining PE homeostasis.
Paper: Lipid metabolic pathways converge in motor neuron degenerative diseases. Olivia J Rickman, et al. Brain. 2020 Apr;143(4):1073-1087. PMC7174042, Figure 1
Pathway figure: Primary motor neuron components and lipidome pathways in MND/HSP
